FES
Type: protein
Organism: Homo sapiens
Identifier: P07332
Protein name: Tyrosine-protein kinase Fes/Fps

Curated causal relations that act on it:
1. FES (Tyrosine-protein kinase Fes/Fps) up-regulates FES by phosphorylation at Tyr713 (REEADGVyAASGGLR), Tyr811 (RPSFSTIyQELQSIR).
  Evidence (PMID 8663427; Homo sapiens): Substitution of kinase domain tyrosine residues 713 or 811 with phenylalanine resulted in a loss of the 10- and 4-kda phosphopeptides, respectively, identifying these tyrosines as in vitro autophosphorylation sites. Cnbr cleavage analysis of fes isolated from 32po4-labeled 293t cells showed that tyr-713 and tyr-811 are also autophosphorylated in vivo. . Mutagenesis of tyr-713 reduced both autophosphorylation of tyr-811 and transphosphorylation of bcr, a recently identified fes substrate, supporting a major regulatory role for tyr-713.
2. FES (Tyrosine-protein kinase Fes/Fps) up-regulates the activity of FES by phosphorylation at Tyr139 (Y-->K).
  Evidence (PMID 18775312; in vitro): In addition, we analyzed Fes SH2-kinase that had been autophosphorylated on the kinase activation segment (Y713) in complex with a substrate peptide.
3. EZR (Ezrin) up-regulates FES by relocalization.
  Evidence (PMID 18046454; Homo sapiens): The recruitment and the activation of fes to the cell-cell contacts in confluent cells depend on its interaction with ezrin.